bifunctional aspartate aminotransferase and glutamate/aspartate-prephenate aminotransferase
KEGG ortholog K15849
Symbol: PAT, AAT
EC: 2.6.1.1, 2.6.1.78, 2.6.1.79

Reactions catalysed:
L-Phenylalanine + 2-Oxoglutarate <=> Phenylpyruvate + L-Glutamate (R00694)
L-Tyrosine + 2-Oxoglutarate <=> 3-(4-Hydroxyphenyl)pyruvate + L-Glutamate (R00734)
Oxaloacetate + L-Arogenate <=> L-Aspartate + Prephenate (R01731)
L-Arogenate + 2-Oxoglutarate <=> Prephenate + L-Glutamate (R07276)

Pathways:
Tyrosine metabolism (map00350)
Phenylalanine metabolism (map00360)
Phenylalanine, tyrosine and tryptophan biosynthesis (map00400)
Isoquinoline alkaloid biosynthesis (map00950)
Tropane, piperidine and pyridine alkaloid biosynthesis (map00960)
Metabolic pathways (map01100)
Biosynthesis of secondary metabolites (map01110)
Biosynthesis of amino acids (map01230)

Modules:
Tyrosine biosynthesis, chorismate => arogenate => tyrosine (M00040)
Phenylalanine biosynthesis, chorismate => arogenate => phenylalanine (M00910)

Functional classification:
Enzymes > 2. Transferases > 2.6  Transferring nitrogenous groups > 2.6.1  Transaminases > 2.6.1.1  aspartate transaminase
Enzymes > 2. Transferases > 2.6  Transferring nitrogenous groups > 2.6.1  Transaminases > 2.6.1.78  aspartate---prephenate aminotransferase
Enzymes > 2. Transferases > 2.6  Transferring nitrogenous groups > 2.6.1  Transaminases > 2.6.1.79  glutamate---prephenate aminotransferase

Genes in model organisms:
Arabidopsis thaliana (thale cress): AAT
Oryza sativa japonica (Japanese rice): 4324941

Cross-references:
GO: 0004069 0033853 0033854

References:
Graindorge M et al. Identification of a plant gene encoding glutamate/aspartate-prephenate aminotransferase: the last homeless enzyme of aromatic amino acids biosynthesis. FEBS Lett 584:4357-60 (2010) doi:10.1016/j.febslet.2010.09.037
